Pathway figure: Induction of ferroptosis by FIN56
Paper: Unraveling cell death mysteries. Xiomaris M Cotto-Rios, et al. Nat Chem Biol. ;12(7):470-471. PMC5610897, F1

Caption: Induction of ferroptosis by FIN56. FIN56 promotes ferroptosis by two distinct mechanisms: (i) negative regulation of GPX4 protein levels and (ii) activation of squalene synthase (SQS), which acts downstream of HMG-CoA reductase in the mevalonate pathway. In one mechanism (purple boxes), FIN56 promotes degradation of GPX4 in a process that requires acetyl-CoA carboxylase (ACC) activity. Inhibition of ACC by TOFA suppresses the FIN56-mediated degradation of GPX4, yet the link between FIN56, ACC and GPX4 degradation is not clear (gray dashed arrows). In the second mechanism (blue boxes), FIN56 binds and activates SQS, the enzyme that converts farnesyl pyrophosphate (FPP) to squalene, which ultimately reduces the pool of FPP available for protein prenylation and metabolite synthesis, leading to coenzyme Q10 (CoQ10) depletion, for example (black arrows). Inhibition of SQS increases the pool of available FPP and its derived products, suppressing ferroptosis. GPX4, glutathione peroxidase 4; TOFA, 5-(tetradecyloxy)-2-furoic acid; HMG-CoA, 3-hydroxy-3-methylglutaryl-coenzyme A.
